A glycan

Properties:
Mass: 915.8 (Cer)
Composition: (Gal)2 (Glc)1 (GlcNAc)1 (LFuc)1 (S)1 (Cer)1

This glycan is (Gal)2 (Glc)1 (GlcNAc)1 (LFuc)1 (S)1 (Cer)1.
KEGG glycan G10249

Cross-references:
GlyTouCan: G44850GT
JCGGDB: JCGG-STR015268

References:
Hemmerich S et al. Structure of the O-glycans in GlyCAM-1, an endothelial-derived ligand for L-selectin. J Biol Chem 270:12035-47 (1995) PMID:7538131
